Reaction: 1,2-Diacyl-sn-glycerol(14:0/20:5(5Z,8Z,11Z,14Z,17Z)) (MNXM1091508) + ATP (MNXM3) = 1-tetradecanoyl-2-5,8,11,14,17-eicosapentaenoyl-sn-glycerol-3-phosphate (MNXM1093522) + ADP (MNXM40333)
Not balanced or not checked.
Compounds:
- 1,2-Diacyl-sn-glycerol(14:0/20:5(5Z,8Z,11Z,14Z,17Z)) (MNXM1091508; biggM:12dgr140205n3)
- ATP (MNXM3; chebi:30616), C10H12N5O13P3, charge -4, SMILES NC1=NC=NC2=C1N=CN2[C@@H]1O[C@H](COP(=O)([O-])OP(=O)([O-])OP(=O)([O-])[O-])[C@@H](O)[C@H]1O
- 1-tetradecanoyl-2-5,8,11,14,17-eicosapentaenoyl-sn-glycerol-3-phosphate (MNXM1093522; biggM:pa140205n3)
- ADP (MNXM40333; chebi:456216), C10H12N5O10P2, charge -3, SMILES NC1=NC=NC2=C1N=CN2[C@@H]1O[C@H](COP(=O)([O-])OP(=O)([O-])[O-])[C@@H](O)[C@H]1O

The same reaction in each source database:
- BiGG: ADP C10H12N5O10P2 + H+ + 1-tetradecanoyl-2-5,8,11,14,17-eicosapentaenoyl-sn-glycerol-3-phosphate = ATP C10H12N5O13P3 + 1,2-Diacyl-sn-glycerol(14:0/20:5(5Z,8Z,11Z,14Z,17Z))

Names: Diacylglycerol kinase(14:0/20:5(5Z,8Z,11Z,14Z,17Z))

Source identifiers: BiGG DAGK_MYRS_EPA_c
MetaNetX MNXR155626
